Organism: Mus musculus
Source: TRRUST v2
Content: regulatory links found by sentence-based text mining and checked by hand

Activated targets (3):
- Cyp7a1 (cytochrome P450, family 7, subfamily a, polypeptide 1): PMID 12777384
- Dspp (dentin sialophosphoprotein): PMID 25940145
- Slc2a4 (solute carrier family 2 (facilitated glucose transporter), member 4): PMID 21119012

Repressed targets (6):
- Atp1a1 (ATPase, Na+/K+ transporting, alpha 1 polypeptide): PMID 12614160
- Pou5f1 (POU domain, class 5, transcription factor 1): PMID 7823919, 8152920
- Ren1 (renin 1 structural): PMID 22278040
- Vegfa (vascular endothelial growth factor A): PMID 20978203
- Flt1 (FMS-like tyrosine kinase 1): PMID 20978203
- Mttp (microsomal triglyceride transfer protein): PMID 12777384

Targets, direction not stated (10):
- Shh (sonic hedgehog signaling molecule): PMID 9395397
- Dr1 (down-regulator of transcription 1): PMID 12777384
- Ppara (peroxisome proliferator activated receptor alpha): PMID 9893938
- Insl3 (insulin-like 3): PMID 24780841
- Rarb (retinoic acid receptor, beta): PMID 20164929
- Rare1 (retinoic acid response element 1): PMID 16713227
- Bglap (bone gamma carboxyglutamate protein): PMID 22493443
- Rare2 (retinoic acid response element 2): PMID 16713227
- Oxt (oxytocin): PMID 9343308
- Ar (androgen receptor): PMID 23145053

Transcription factor: Nr2f2 (nuclear receptor subfamily 2, group F, member 2)
